Regulated operon: maeN
Organism: Bacillus subtilis 168
Source: DBTBS 4.1

Genes
Genes Synonyms Direction Genome position Function COG ID
maeN yufR + 3244770..3246116 COG3493C

Operon evidence: Northern blotting (1.35 kb transcript); downstream genes are on the opposite strand
Reference: Tanaka K, et al. (2003)

Promoters

Binding factor Regulation Location Absolute position Binding seq.(cis-element) Experimental evidence
SigA Promoter -40:+12 3244703..3244754 TTAAAAAAATATGAAGTGTTAACGCTTTCTTGTAGACTGTAACAAACAATAC Tanaka K, et al. (2003): PE
YufM Positive -86:-23 3244667..3244720 GACCCCCTTAATTTAATTGTTTATTAGTTTTTTAACTTAAAAAAATATGAAGTG Tanaka K, et al. (2003): RG NB PE FT

Terminator

Terminator sequence Absolute position Position from stop codon Free energy [kcal/mol] Downstream of
AGAAAGAGTTCCGTTTTATGCGGAACTCTTTTTTTATTTATTC
     >>>>>>>>>     <<<<<<<<<
3246124..3246146
8..30
-15.8
maeN
